A KEGG ortholog group

## Reactions catalysed
UDP-kanosamine + 2'-Deamino-2'-hydroxyneamine <=> UDP + Kanamycin A (R10424)
UDP-kanosamine + Neamine <=> UDP + Kanamycin B (R10425)
UDP-kanosamine + Paromamine <=> UDP + Kanamycin C (R10426)
UDP-kanosamine + 2'-Deamino-2'-hydroxyparomamine <=> UDP + Kanamycin X (R10427)
UDP-glucose + 2'-Deamino-2'-hydroxyneamine <=> UDP + Kanamycin D (R11271)
UDP-glucose + Neamine <=> UDP + 3''-Deamino-3''-hydroxykanamycin B (R11272)

## Pathways
Neomycin, kanamycin and gentamicin biosynthesis (map00524)
Biosynthesis of secondary metabolites (map01110)

## Functional classification
Enzymes > 2. Transferases > 2.4  Glycosyltransferases > 2.4.1  Hexosyltransferases > 2.4.1.301  this ortholog

Name of this ortholog: 2'-deamino-2'-hydroxyneamine 1-alpha-D-kanosaminyltransferase
KEGG ortholog K20573
Symbol: kanE, kanM2
EC: 2.4.1.301

## Cross-references
COG: COG0438

## References
Kharel MK et al. A gene cluster for biosynthesis of kanamycin from Streptomyces kanamyceticus: comparison with gentamicin biosynthetic gene cluster. Arch Biochem Biophys 429:204-14 (2004) doi:10.1016/j.abb.2004.06.009
Kudo F et al. Enzymatic activity of a glycosyltransferase KanM2 encoded in the kanamycin biosynthetic gene cluster. J Antibiot (Tokyo) 62:707-10 (2009) doi:10.1038/ja.2009.107
Park JW et al. Discovery of parallel pathways of kanamycin biosynthesis allows antibiotic manipulation. Nat Chem Biol 7:843-52 (2011) doi:10.1038/nchembio.671
